Reaction: pupylated-protein depupylase
KEGG reaction R11208

Equation
Pupylated protein + H2O <=> Prokaryotic ubiquitin-like protein + Protein lysine

Compounds
  H2O (C00001, H2O)
  Protein lysine (C02188, C7H13N3O2R2)
  Prokaryotic ubiquitin-like protein (C21177, C5H8NO4R)
  Pupylated protein (C21178, C12H19N4O5R3)

Substrate-product pairs
  Prokaryotic ubiquitin-like protein / Pupylated protein (RC00090)
  Protein lysine / Pupylated protein (RC00096)

Enzymes
  Pup amidohydrolase (EC 3.5.1.119)
